Synthesis of tryptophan from chorismate
A Three-Ring Circus: Metabolism of the Three Proteogenic Aromatic Amino Acids and Their Role in the Health of Plants and Animals. Anutthaman Parthasarathy, et al. Front Mol Biosci. 2018;5:29. PMC5897657, F4

Synthesis of tryptophan from chorismate. After the seven-step pathway via shikimate generates chorismate, the biosynthesis of tryptophan diverges from those of the other two AAA. 5-PRPP = 5-Phosphoribose-1-diphosphate; APR synthase = Anthranilate phosphoribosyl synthase; PRA isomerase = Phosphoribosyl anthranilate isomerase; 1-(2-Carboxyphenylamino)-1-d. r.−5- phosphate = 1-(2-Carboxyphenylamino)-1-dexoyribulose-5- phosphate, IGP synthase = indole glycerol-4-phosphate. Tryptophan synthase A (or α-subunit) cleaves indole glycerol-3-phosphate into indole and glyceraldehyde-3-phosphate, while tryptophan synthase B (or β-subunit) is responsible for the PLP-dependent condensation of the latter two compounds into tryptophan.
